Drug: Tibric acid (USAN/INN)
KEGG drug D06133

Properties
* Formula: C14H18ClNO4S
* Exact mass: 331.0645
* Mol weight: 331.82

Efficacy
* Antihyperlipidemic

Interactions
* Drug interaction

Class
* Hypolipidemic agent
* DG01946  Hypolipidemic agent
* DG01733  PPAR alpha agonist
* DG01547  Fibrate

Classification
* Drug groups > Hypolipidemic agent > DG01946  Hypolipidemic agent > DG01733  PPAR alpha agonist > DG01547  Fibrate

Cross-references
* CAS: 37087-94-8
* PubChem: 47207791
* LigandBox: D06133
* J-GLOBAL: J16.711H
